MNXR97405: Dihydromonapterin reductase

Reaction: Tetrahydromonapterin + NADP(+) = Dihydromonapterin + NADPH
Not balanced or not checked.

The same reaction in each source database:
- BiGG DHMPTR (Dihydromonapterin reductase): Nicotinamide adenine dinucleotide phosphate + Tetrahydromonapterin = Dihydromonapterin + H+ + Nicotinamide adenine dinucleotide phosphate - reduced
